Possible Homo sapiens genes, matched automatically to the figure's text: NLRP1, THRA, THRB, TNC, TNN, GCNT3, GAL, TNR, TNXB

Caption: A. General structure of mucin, B. mucin glycan synthesis, C. aberrant expression of GCNT3 leading to mucin mesh and drug resistance in tumors. Inhibition of mucin synthesis by targeting GCNT3 enhances drug uptake, D. schematic representation showing the GCNT3 pathway inhibition by small molecules and combination treatments to overcome chemoresistance caused by mucins.
Paper: Molecular Pathways: Mucins and Drug Delivery in Cancer. Chinthalapally V. Rao, et al. Clin Cancer Res. 2017 Mar 15;23(6):1373-1378. PMC6038927, F1a
Pathway figure: Molecular Pathways: Mucins and Drug Delivery in Cancer
